PFKFB2
Organism: Homo sapiens

Complexes listed under this subunit:
6-phosphofructo-2-kinase/fructose-2,6-biphosphatase 2 complex: PFKFB2 x2 [ComplexPortal, PDB; PMID 15581487, 14755292, 27802586; PDB:5htk]